Pathway figure: PPARD mediated gene regulation
Paper: Molecular Pathways: Dietary regulation of stemness and tumor initiation by the PPAR-δ pathway. Semir Beyaz, et al. Clin Cancer Res. ;22(23):5636-5641. PMC5135602, Figure 1
Possible Homo sapiens genes, matched automatically to the figure's text: CPT1A, PDK4, CTNNB1, JAG2, BMP4, IFNG, IL6

Caption: Mechanisms of PPAR-δ mediated gene regulation. Dietary fatty acids, synthetic small molecule agonists (GW501516), intracellular fatty acids and metabolites may activate PPAR-δ pathway. Two major models have been proposed regarding delivery of PPAR-δ ligands. First, fatty acid binding proteins (FABPs) can transport fatty acids to the nucleus. Second, ligands are produced in the nucleus as a result of nuclear lipid metabolism. Ligand binding activates PPAR-δ and leads to regulation of several important biological processes. First, PPAR-δ partners with retinoid X receptor (RXR) and binds to peroxisome proliferator response elements (PPRE) to activate the expression of genes involved in lipid metabolism (1). In addition, PPAR-δ interacts with β-catenin, which is a key transcription factor for cell fate determination and assists β-catenin to induce gene expression in order to modulate stemness in response to dietary cues like fatty acids (2). Lastly, PPAR-δ inhibits inflammatory gene expression by interfering with NFκB pathway (3).
